Pathway figure: Triptolide induces protective autophagy through activation of the CaMKKBeta-AMPK signaling pathway in prostate cancer cells
Paper: Triptolide induces protective autophagy through activation of the CaMKKβ-AMPK signaling pathway in prostate cancer cells. Fei Zhao, et al. Oncotarget. 2016 Feb 2;7(5):5366-5382. PMC4868692, Figure 8
Possible Homo sapiens genes, matched automatically to the figure's text: CKB, TSC2, MTOR, ULK1, ATG5, ATG7

Caption: Triptolide induces ER stress, which causes calcium to be released from the ER into the cytoplasm. The high cellular calcium level stimulates CaMKKβ to phosphorylate AMPKα at Thr172. Activated AMPK inhibits mTOR activity through activation of TSC2 and raptor. Inactive mTOR no longer suppresses the ULK1 complex. Activated AMPK also directly phosphorylates ULK1 and Beclin 1, resulting in activation of the ULK1 complex and the Beclin1-VPS34-ATG14L complex. Activation of these complexes leads to the induction of autophagosome formation. Inhibition of autophagy with autophagy inhibitors 3-MA or CQ enhances triptolide-induced cell death in PCa cells.
